cyclohexyl carbamic acid 3'-carbamoylbiphenyl-3-yl ester
Gallus gallus, Comparative Toxicogenomics Database, MeSH C500528

Effects on cell and tissue processes:
- cyclohexyl carbamic acid 3'-carbamoylbiphenyl-3-yl ester results in decreased cell population proliferation, in Embryo, Nonmammalian, Retina, Cells, Cultured (PMID 30838518)
